Tretinoin (part 8 of 15)
Homo sapiens, Comparative Toxicogenomics Database, MeSH D014212

- [Tretinoin co-treated with Arsenic Trioxide] results in increased expression of LAPTM5 mRNA (PMID 15894607)
- [sodium arsenite co-treated with Tretinoin] results in decreased expression of LBH protein (PMID 39571964)
- 2-(2-amino-3-methoxyphenyl)-4H-1-benzopyran-4-one inhibits the reaction [Tretinoin results in increased expression of LCP2 protein] (PMID 16439309)
- Tretinoin results in decreased expression of and results in decreased secretion of LEP protein (PMID 32929351)
- [Tretinoin co-treated with Arsenic Trioxide] results in increased expression of LGALS3BP mRNA (PMID 15894607)
- [sodium arsenite co-treated with Tretinoin] results in increased expression of LGALS8 protein (PMID 39571964)
- [Tretinoin co-treated with Arsenic Trioxide] results in increased expression of LGALS9 mRNA (PMID 15894607)
- [sodium arsenite co-treated with Tretinoin] results in decreased expression of LHPP protein (PMID 39571964)
- [sodium arsenite co-treated with Tretinoin] results in decreased expression of LIMCH1 protein (PMID 39571964)
- [Tretinoin co-treated with Arsenic Trioxide] results in increased expression of LINC00652 mRNA (PMID 15894607)
- [Tretinoin co-treated with Arsenic Trioxide] results in increased expression of LPCAT1 mRNA (PMID 15894607)
- [Tretinoin co-treated with Arsenic Trioxide] results in increased expression of LRPAP1 mRNA (PMID 15894607)
- [Arsenic Trioxide co-treated with Tretinoin] results in increased expression of LSP1 mRNA (PMID 38179723)
- [Tretinoin co-treated with Arsenic Trioxide] results in increased expression of LSP1 mRNA (PMID 15894607)
- [Tretinoin co-treated with Zoledronic Acid] results in decreased expression of LTBR mRNA (PMID 20349282)
- 2-bromopalmitate promotes the reaction [Tretinoin results in increased expression of LY6E mRNA] (PMID 30076181)
- Arsenic Trioxide inhibits the reaction [Tretinoin results in increased expression of LY6E protein] (PMID 11133770)
- Thiophenes analog promotes the reaction [Tretinoin results in increased expression of LY6E mRNA] (PMID 16140954)
- [Tretinoin co-treated with Arsenic Trioxide] results in increased expression of LY6E mRNA (PMID 15894607)
- [sodium arsenite co-treated with Tretinoin] results in increased expression of LYPLA2 protein (PMID 39571964)
- TP73 protein affects the reaction [Tretinoin promotes the reaction [bafilomycin A results in increased expression of MAP1LC3B protein modified form]] (PMID 28978663)
- Tretinoin promotes the reaction [bafilomycin A results in increased expression of MAP1LC3B protein modified form] (PMID 28978663)
- Tretinoin results in increased metabolism of and affects the localization of MAP1LC3B protein (PMID 29743969)
- [anatoxin a co-treated with Tretinoin] results in decreased expression of MAP2 protein (PMID 38070836)
- nickel chloride promotes the reaction [Tretinoin results in increased expression of MAP2 mRNA] (PMID 25614230)
- [NTF3 protein co-treated with Tretinoin] results in increased expression of MAP2 protein (PMID 16996685)
- 2-(2-amino-3-methoxyphenyl)-4H-1-benzopyran-4-one inhibits the reaction [Arsenic Trioxide promotes the reaction [Tretinoin results in increased phosphorylation of and results in increased activity of MAP2K1 protein]] (PMID 20615082)
- 2-(2-amino-3-methoxyphenyl)-4H-1-benzopyran-4-one inhibits the reaction [Tretinoin results in increased phosphorylation of and results in increased activity of MAP2K1 protein] (PMID 20615082)
- Arsenic Trioxide promotes the reaction [Tretinoin results in increased phosphorylation of and results in increased activity of MAP2K1 protein] (PMID 20615082)
- [Tretinoin co-treated with Paclitaxel] results in decreased expression of MAP2K1 protein (PMID 18098270)
- Tretinoin results in increased phosphorylation of and results in increased activity of MAP2K1 protein (PMID 20615082)
- 2-(2-amino-3-methoxyphenyl)-4H-1-benzopyran-4-one inhibits the reaction [Arsenic Trioxide promotes the reaction [Tretinoin results in increased phosphorylation of and results in increased activity of MAP2K2 protein]] (PMID 20615082)
- 2-(2-amino-3-methoxyphenyl)-4H-1-benzopyran-4-one inhibits the reaction [Tretinoin results in increased phosphorylation of and results in increased activity of MAP2K2 protein] (PMID 20615082)
- Arsenic Trioxide promotes the reaction [Tretinoin results in increased phosphorylation of and results in increased activity of MAP2K2 protein] (PMID 20615082)
- Tretinoin results in increased phosphorylation of and results in increased activity of MAP2K2 protein (PMID 20615082)
- 2-(2-amino-3-methoxyphenyl)-4H-1-benzopyran-4-one inhibits the reaction [Tretinoin results in increased phosphorylation of MAPK1 protein] (PMID 16149052)
- Arsenic Trioxide promotes the reaction [Tretinoin results in increased phosphorylation of and results in increased activity of MAPK1 protein] (PMID 20615082)
- geldanamycin inhibits the reaction [Tretinoin results in increased phosphorylation of MAPK1 protein] (PMID 17293044)
- [Tretinoin co-treated with Genistein] results in increased phosphorylation of MAPK1 protein (PMID 16149052)
- [Tretinoin co-treated with Retinoids] results in increased phosphorylation of MAPK1 protein (PMID 15383624)
- Tretinoin promotes the reaction [CPG-oligonucleotide results in increased phosphorylation of MAPK1 protein] (PMID 17209053)
- Tretinoin results in increased phosphorylation of and affects the localization of and results in increased activity of MAPK1 protein (PMID 16149052)
- Tretinoin results in increased phosphorylation of and results in increased activity of MAPK1 protein (PMID 20615082)
- U 0126 inhibits the reaction [Tretinoin results in increased phosphorylation of MAPK1 protein] (PMID 16149052)
- [Tretinoin results in increased activity of MAPK14 protein] which results in increased phosphorylation of and results in increased degradation of NCOA3 protein (PMID 16456540)
- 2-(2-amino-3-methoxyphenyl)-4H-1-benzopyran-4-one inhibits the reaction [Tretinoin results in increased phosphorylation of MAPK3 protein] (PMID 16149052)
- Arsenic Trioxide promotes the reaction [Tretinoin results in increased phosphorylation of and results in increased activity of MAPK3 protein] (PMID 20615082)
- geldanamycin inhibits the reaction [Tretinoin results in increased phosphorylation of MAPK3 protein] (PMID 17293044)
- JTP 4819 affects the reaction [Tretinoin affects the phosphorylation of MAPK3 protein] (PMID 21487212)
- N-benzyloxycarbonylprolylprolinal affects the reaction [Tretinoin affects the phosphorylation of MAPK3 protein] (PMID 21487212)
- [Tretinoin co-treated with Genistein] results in increased phosphorylation of MAPK3 protein (PMID 16149052)
- [Tretinoin co-treated with Paclitaxel] results in increased phosphorylation of MAPK3 protein (PMID 18098270)
- [Tretinoin co-treated with Retinoids] results in increased phosphorylation of MAPK3 protein (PMID 15383624)
- Tretinoin promotes the reaction [CPG-oligonucleotide results in increased phosphorylation of MAPK3 protein] (PMID 17209053)
- Tretinoin results in increased phosphorylation of and affects the localization of and results in increased activity of MAPK3 protein (PMID 16149052)
- Tretinoin results in increased phosphorylation of and results in increased activity of MAPK3 protein (PMID 20615082)
- U 0126 inhibits the reaction [Tretinoin results in increased phosphorylation of MAPK3 protein] (PMID 16149052)
- SB 203580 inhibits the reaction [Tretinoin results in increased phosphorylation of MAPKAPK2 protein] (PMID 30709899)
- MAPT protein affects the susceptibility to Tretinoin (PMID 16417947)
- MAPT protein promotes the reaction [Tretinoin affects the localization of MAPT protein] (PMID 16417947)
- Tretinoin promotes the reaction [MAPT protein affects the localization of [MAPT protein binds to RARG protein]] (PMID 16417947)
- Tretinoin promotes the reaction [ZMYND8 protein binds to MAPT gene] (PMID 26655721)
- Tretinoin promotes the reaction [ZMYND8 protein binds to MAPT promoter] (PMID 26655721)
- ZMYND8 protein affects the reaction [Tretinoin results in increased expression of MAPT mRNA] (PMID 26655721)
- [sodium arsenite co-treated with Tretinoin] results in decreased expression of MBD1 protein (PMID 39571964)
- [sodium arsenite co-treated with Tretinoin] results in increased expression of MBOAT7 protein (PMID 39571964)
- PI103 inhibits the reaction [Tretinoin results in increased expression of MCL1 protein] (PMID 19176369)
- [Tretinoin co-treated with TGFB1 protein] results in increased expression of MCL1 protein (PMID 16242776)
- [Tretinoin co-treated with Zoledronic Acid] results in decreased expression of MCL1 mRNA (PMID 20349282)
- [sodium arsenite co-treated with Tretinoin] results in decreased expression of MCM2 protein (PMID 39571964)
- [sodium arsenite co-treated with Tretinoin] results in decreased expression of MCM5 protein (PMID 39571964)
- [Tretinoin co-treated with Tamoxifen] results in increased expression of MCM6 protein (PMID 17098229)
- [Tretinoin co-treated with Arsenic Trioxide] results in decreased expression of MCTP1 mRNA (PMID 15894607)
- [Arsenic Trioxide co-treated with Tretinoin] results in increased expression of ME1 mRNA (PMID 38179723)
- Tretinoin results in increased stability of and results in increased expression of MECOM mRNA (PMID 16014322)
- Tretinoin inhibits the reaction [[Chir 99021 co-treated with 4-(5-benzo(1,3)dioxol-5-yl-4-pyridin-2-yl-1H-imidazol-2-yl)benzamide] results in increased expression of MEOX1 mRNA] (PMID 31711903)
- Tretinoin inhibits the reaction [[Chir 99021 co-treated with 4-(5-benzo(1,3)dioxol-5-yl-4-pyridin-2-yl-1H-imidazol-2-yl)benzamide] results in increased expression of MESP2 mRNA] (PMID 31711903)
- MGAT5 protein inhibits the reaction [Tretinoin results in increased expression of XBP1 protein alternative form] (PMID 17031849)
- MGAT5 protein results in decreased susceptibility to Tretinoin (PMID 16411021)
- MGAT5 protein results in increased susceptibility to Tretinoin (PMID 16406367)
- MGAT5 results in decreased susceptibility to Tretinoin (PMID 19960509)
- [sodium arsenite co-treated with Tretinoin] results in increased expression of MIR101 (PMID 39571964)
- [sodium arsenite co-treated with Tretinoin] results in increased expression of MIR103A (PMID 39571964)
- MIR106A mRNA inhibits the reaction [Tretinoin results in increased expression of ULK1 mRNA] (PMID 29743969)
- [sodium arsenite co-treated with Tretinoin] results in increased expression of MIR124 (PMID 39571964)
- [sodium arsenite co-treated with Tretinoin] results in decreased expression of MIR126 (PMID 39571964)
- [sodium arsenite co-treated with Tretinoin] results in increased expression of MIR137 (PMID 39571964)
- [sodium arsenite co-treated with Tretinoin] results in decreased expression of MIR138 (PMID 39571964)
- [sodium arsenite co-treated with Tretinoin] results in decreased expression of MIR139 (PMID 39571964)
- [Tretinoin co-treated with Phenylbutyrates co-treated with 1-hydroxy-2-oxo-3,3-bis(2-aminoethyl)-1-triazene] results in increased expression of MIR140 mRNA (PMID 23284745)
- [sodium arsenite co-treated with Tretinoin] results in increased expression of MIR143 (PMID 39571964)
- [sodium arsenite co-treated with Tretinoin] results in increased expression of MIR145 (PMID 39571964)
- [Tretinoin co-treated with Phenylbutyrates co-treated with 1-hydroxy-2-oxo-3,3-bis(2-aminoethyl)-1-triazene] results in increased expression of MIR145 mRNA (PMID 23284745)
- [sodium arsenite co-treated with Tretinoin] results in decreased expression of MIR146B (PMID 39571964)
- [Tretinoin co-treated with Phenylbutyrates co-treated with 1-hydroxy-2-oxo-3,3-bis(2-aminoethyl)-1-triazene] results in increased expression of MIR146B mRNA (PMID 23284745)
- [sodium arsenite co-treated with Tretinoin] results in increased expression of MIR153 (PMID 39571964)
- [Tretinoin co-treated with Phenylbutyrates co-treated with 1-hydroxy-2-oxo-3,3-bis(2-aminoethyl)-1-triazene] results in decreased expression of MIR155 mRNA (PMID 23284745)
- [sodium arsenite co-treated with Tretinoin] results in increased expression of MIR15B (PMID 39571964)
- [Tretinoin co-treated with Phenylbutyrates co-treated with 1-hydroxy-2-oxo-3,3-bis(2-aminoethyl)-1-triazene] results in decreased expression of MIR15B mRNA (PMID 23284745)
- [sodium arsenite co-treated with Tretinoin] results in decreased expression of MIR16 (PMID 39571964)
- [sodium arsenite co-treated with Tretinoin] results in increased expression of MIR181A (PMID 39571964)
- [sodium arsenite co-treated with Tretinoin] results in increased expression of MIR185 (PMID 39571964)
- [sodium arsenite co-treated with Tretinoin] results in decreased expression of MIR186 (PMID 39571964)
- [sodium arsenite co-treated with Tretinoin] results in increased expression of MIR18A (PMID 39571964)
- [Tretinoin co-treated with Phenylbutyrates co-treated with 1-hydroxy-2-oxo-3,3-bis(2-aminoethyl)-1-triazene] results in decreased expression of MIR18A mRNA (PMID 23284745)
- [sodium arsenite co-treated with Tretinoin] results in increased expression of MIR199A (PMID 39571964)
- [sodium arsenite co-treated with Tretinoin] results in decreased expression of MIR19A (PMID 39571964)
- [Tretinoin co-treated with Phenylbutyrates co-treated with 1-hydroxy-2-oxo-3,3-bis(2-aminoethyl)-1-triazene] results in increased expression of MIR200B mRNA (PMID 23284745)
- [sodium arsenite co-treated with Tretinoin] results in decreased expression of MIR200C (PMID 39571964)
- [sodium arsenite co-treated with Tretinoin] results in increased expression of MIR203A (PMID 39571964)
- [Tretinoin co-treated with Phenylbutyrates co-treated with 1-hydroxy-2-oxo-3,3-bis(2-aminoethyl)-1-triazene] results in increased expression of MIR204 mRNA (PMID 23284745)
- [Tretinoin co-treated with Phenylbutyrates co-treated with 1-hydroxy-2-oxo-3,3-bis(2-aminoethyl)-1-triazene] results in decreased expression of MIR20B mRNA (PMID 23284745)
- [sodium arsenite co-treated with Tretinoin] results in increased expression of MIR21 (PMID 39571964)
- [Tretinoin co-treated with Phenylbutyrates co-treated with 1-hydroxy-2-oxo-3,3-bis(2-aminoethyl)-1-triazene] results in increased expression of MIR21 mRNA (PMID 23284745)
- [Tretinoin co-treated with Phenylbutyrates co-treated with 1-hydroxy-2-oxo-3,3-bis(2-aminoethyl)-1-triazene] results in increased expression of MIR210 mRNA (PMID 23284745)
- [sodium arsenite co-treated with Tretinoin] results in increased expression of MIR22 (PMID 39571964)
- [Tretinoin co-treated with Phenylbutyrates co-treated with 1-hydroxy-2-oxo-3,3-bis(2-aminoethyl)-1-triazene] results in increased expression of MIR22 mRNA (PMID 23284745)
- [sodium arsenite co-treated with Tretinoin] results in increased expression of MIR221 (PMID 39571964)
- [sodium arsenite co-treated with Tretinoin] results in decreased expression of MIR222 (PMID 39571964)
- [Tretinoin co-treated with Phenylbutyrates co-treated with 1-hydroxy-2-oxo-3,3-bis(2-aminoethyl)-1-triazene] results in decreased expression of MIR223 mRNA (PMID 23284745)
- Tretinoin inhibits the reaction [NFIA protein binds to MIR223 promoter] (PMID 16325577)
- Tretinoin inhibits the reaction [PRAM1 protein results in decreased expression of MIR23A mRNA] (PMID 18941112)
- [Tretinoin co-treated with Phenylbutyrates co-treated with 1-hydroxy-2-oxo-3,3-bis(2-aminoethyl)-1-triazene] results in increased expression of MIR26B mRNA (PMID 23284745)
- [sodium arsenite co-treated with Tretinoin] results in increased expression of MIR29A (PMID 39571964)
- [sodium arsenite co-treated with Tretinoin] results in increased expression of MIR29B (PMID 39571964)
- [Tretinoin co-treated with Phenylbutyrates co-treated with 1-hydroxy-2-oxo-3,3-bis(2-aminoethyl)-1-triazene] results in decreased expression of MIR29B1 mRNA (PMID 23284745)
- [sodium arsenite co-treated with Tretinoin] results in decreased expression of MIR29C (PMID 39571964)
- [Tretinoin co-treated with Phenylbutyrates co-treated with 1-hydroxy-2-oxo-3,3-bis(2-aminoethyl)-1-triazene] results in increased expression of MIR30A mRNA (PMID 23284745)
- [sodium arsenite co-treated with Tretinoin] results in decreased expression of MIR30C (PMID 39571964)
- [Tretinoin co-treated with Phenylbutyrates co-treated with 1-hydroxy-2-oxo-3,3-bis(2-aminoethyl)-1-triazene] results in increased expression of MIR30E mRNA (PMID 23284745)
- [sodium arsenite co-treated with Tretinoin] results in increased expression of MIR338 (PMID 39571964)
- [sodium arsenite co-treated with Tretinoin] results in increased expression of MIR342 (PMID 39571964)
- [sodium arsenite co-treated with Tretinoin] results in increased expression of MIR34A (PMID 39571964)
- [Tretinoin co-treated with Phenylbutyrates co-treated with 1-hydroxy-2-oxo-3,3-bis(2-aminoethyl)-1-triazene] results in increased expression of MIR34A mRNA (PMID 23284745)
- [sodium arsenite co-treated with Tretinoin] results in decreased expression of MIR34B (PMID 39571964)
- [sodium arsenite co-treated with Tretinoin] results in increased expression of MIR34C (PMID 39571964)
- [Tretinoin co-treated with Phenylbutyrates co-treated with 1-hydroxy-2-oxo-3,3-bis(2-aminoethyl)-1-triazene] results in increased expression of MIR362 mRNA (PMID 23284745)
- [Tretinoin co-treated with Phenylbutyrates co-treated with 1-hydroxy-2-oxo-3,3-bis(2-aminoethyl)-1-triazene] results in increased expression of MIR452 mRNA (PMID 23284745)
- [sodium arsenite co-treated with Tretinoin] results in decreased expression of MIR487B (PMID 39571964)
- [sodium arsenite co-treated with Tretinoin] results in increased expression of MIR490 (PMID 39571964)
- [sodium arsenite co-treated with Tretinoin] results in increased expression of MIR494 (PMID 39571964)
- [sodium arsenite co-treated with Tretinoin] results in increased expression of MIR497 (PMID 39571964)
- [sodium arsenite co-treated with Tretinoin] results in increased expression of MIR503 (PMID 39571964)
- [sodium arsenite co-treated with Tretinoin] results in increased expression of MIR505 (PMID 39571964)
- [sodium arsenite co-treated with Tretinoin] results in increased expression of MIR543 (PMID 39571964)
- [Tretinoin co-treated with Phenylbutyrates co-treated with 1-hydroxy-2-oxo-3,3-bis(2-aminoethyl)-1-triazene] results in increased expression of MIR574 mRNA (PMID 23284745)
- [Tretinoin co-treated with Phenylbutyrates co-treated with 1-hydroxy-2-oxo-3,3-bis(2-aminoethyl)-1-triazene] results in increased expression of MIR644A mRNA (PMID 23284745)
- [Tretinoin co-treated with Phenylbutyrates co-treated with 1-hydroxy-2-oxo-3,3-bis(2-aminoethyl)-1-triazene] results in decreased expression of MIR663B mRNA (PMID 23284745)
- [sodium arsenite co-treated with Tretinoin] results in decreased expression of MIR664 (PMID 39571964)
- [Tretinoin co-treated with Phenylbutyrates co-treated with 1-hydroxy-2-oxo-3,3-bis(2-aminoethyl)-1-triazene] results in decreased expression of MIR708 mRNA (PMID 23284745)
- [Tretinoin co-treated with Phenylbutyrates co-treated with 1-hydroxy-2-oxo-3,3-bis(2-aminoethyl)-1-triazene] results in decreased expression of MIR942 mRNA (PMID 23284745)
- [sodium arsenite co-treated with Tretinoin] results in increased expression of MIRLET7A (PMID 39571964)
- [sodium arsenite co-treated with Tretinoin] results in increased expression of MIRLET7E (PMID 39571964)
- [sodium arsenite co-treated with Tretinoin] results in increased expression of MIRLET7I (PMID 39571964)
- alpha-naphthoflavone inhibits the reaction [Tretinoin promotes the reaction [Tetrachlorodibenzodioxin results in increased expression of MMP1 mRNA]] (PMID 15075337)
- Tretinoin inhibits the reaction [Tetradecanoylphorbol Acetate results in increased expression of MMP1 mRNA] (PMID 16176868)
- Tretinoin promotes the reaction [Tetrachlorodibenzodioxin results in increased expression of MMP1 mRNA] (PMID 15075337)
- Tretinoin inhibits the reaction [TGFB1 results in increased activity of MMP2 protein] (PMID 21274875)
- Tretinoin inhibits the reaction [TGFB1 results in increased expression of MMP2 mRNA] (PMID 21274875)
- Tretinoin inhibits the reaction [Tetradecanoylphorbol Acetate results in increased expression of MMP3 mRNA] (PMID 16176868)
- Acetylcysteine inhibits the reaction [Tretinoin results in increased expression of MMP7 mRNA] (PMID 17928719)
- benzyl isothiocyanate inhibits the reaction [Tretinoin results in increased expression of MMP7 mRNA] (PMID 17928719)
- Curcumin inhibits the reaction [Tretinoin results in increased expression of MMP7 mRNA] (PMID 17928719)
- Gallic Acid inhibits the reaction [Tretinoin results in increased expression of MMP7 mRNA] (PMID 17928719)
- Tretinoin results in decreased expression of and results in decreased secretion of MMP9 protein (PMID 16914095)
- Tretinoin results in increased ubiquitination of and results in increased degradation of MNAT1 protein (PMID 16935935)
- [Tretinoin co-treated with SHH protein] results in increased expression of MNX1 mRNA (PMID 17109623)
- [Tretinoin co-treated with SHH protein] results in increased expression of MNX1 protein (PMID 17109623)
- [Tretinoin co-treated with Arsenic Trioxide] results in increased expression of MPDU1 mRNA (PMID 15894607)
- 2-bromopalmitate promotes the reaction [Tretinoin results in decreased expression of MPO mRNA] (PMID 30076181)
- Arsenic Trioxide inhibits the reaction [Tretinoin results in decreased expression of MPO protein] (PMID 11133770)
- Thiophenes analog promotes the reaction [Tretinoin results in decreased expression of MPO mRNA] (PMID 16140954)
- [Tretinoin co-treated with Arsenic Trioxide co-treated with Butyrates] results in decreased expression of MPO mRNA (PMID 12130515)
- [Tretinoin co-treated with Arsenic Trioxide co-treated with hexamethylene bisacetamide] results in decreased expression of MPO mRNA (PMID 12130515)
- [Tretinoin co-treated with Arsenic Trioxide] results in decreased expression of MPO mRNA (PMID 12130515)
- [4-(5-benzo(1,3)dioxol-5-yl-4-pyridin-2-yl-1H-imidazol-2-yl)benzamide co-treated with Tretinoin] inhibits the reaction [Chir 99021 results in increased expression of MPP1 mRNA] (PMID 31711903)
- [sodium arsenite co-treated with Tretinoin] results in decreased expression of MRPL24 protein (PMID 39571964)
- [sodium arsenite co-treated with Tretinoin] results in decreased expression of MRPL50 protein (PMID 39571964)
- [sodium arsenite co-treated with Tretinoin] results in decreased expression of MRPL9 protein (PMID 39571964)
- [sodium arsenite co-treated with Tretinoin] results in decreased expression of MRPS30 protein (PMID 39571964)
- Tretinoin inhibits the reaction [4-(5-benzo(1,3)dioxol-5-yl-4-pyridin-2-yl-1H-imidazol-2-yl)benzamide promotes the reaction [Chir 99021 results in increased expression of MSGN1 mRNA]] (PMID 31711903)
- [Tretinoin co-treated with Arsenic Trioxide] results in decreased expression of MSMO1 mRNA (PMID 15894607)
- [Arsenic Trioxide co-treated with Tretinoin] results in increased expression of MT1L mRNA (PMID 38179723)
- [Arsenic Trioxide co-treated with Tretinoin] results in increased expression of MT2A mRNA (PMID 38179723)
- [Tretinoin co-treated with Arsenic Trioxide] results in decreased expression of MTRNR2L1 mRNA (PMID 15894607)
- Ro 41-5253 inhibits the reaction [Tretinoin results in increased expression of MUC4 protein] (PMID 16007204)
- Tretinoin inhibits the reaction [sodium arsenite results in decreased expression of MUC5AC mRNA] (PMID 32201329)
- Tretinoin inhibits the reaction [sodium arsenite results in decreased expression of MUC5B mRNA] (PMID 32201329)
- [sodium arsenite co-treated with Tretinoin] results in decreased expression of MVK protein (PMID 39571964)
- [Arsenic Trioxide co-treated with Tretinoin] results in decreased expression of MYC mRNA (PMID 38179723)
- [Arsenic Trioxide co-treated with Tretinoin] results in decreased expression of MYC protein (PMID 30093655)
- Arsenic Trioxide promotes the reaction [Tretinoin results in decreased expression of MYC protein] (PMID 30093655)
- benzyloxycarbonylleucyl-leucyl-leucine aldehyde promotes the reaction [Tretinoin results in decreased expression of MYC protein] (PMID 20945414)
- Thiophenes analog promotes the reaction [Tretinoin results in decreased expression of MYC mRNA] (PMID 16140955)
- Tretinoin affects the reaction [SET protein affects the expression of MYC protein] (PMID 34058077)
- Tretinoin promotes the reaction [Arsenic Trioxide results in decreased expression of MYC protein] (PMID 30093655)
- R116010 promotes the reaction [Tretinoin results in decreased expression of MYCN mRNA] (PMID 17486130)
- MYF6 protein results in increased susceptibility to Tretinoin (PMID 16236281)
- [Tretinoin co-treated with Phenylbutyrates co-treated with 1-hydroxy-2-oxo-3,3-bis(2-aminoethyl)-1-triazene] results in increased expression of MYH6 protein (PMID 23284745)
- Thiophenes analog promotes the reaction [Tretinoin results in increased expression of MYH9 mRNA] (PMID 16140955)
- [Tretinoin co-treated with Tamoxifen] results in increased expression of MYO5A protein (PMID 17098229)
- [Tretinoin co-treated with Arsenic Trioxide] results in decreased expression of MYO9B protein (PMID 15894607)
- [Tretinoin co-treated with Arsenic Trioxide] results in decreased expression of MYOM1 protein (PMID 15894607)
- [sodium arsenite co-treated with Tretinoin] results in decreased expression of NAA10 protein (PMID 39571964)
- Thiophenes analog promotes the reaction [Tretinoin results in decreased expression of NAE1 mRNA] (PMID 16140955)
- [Arsenic Trioxide co-treated with Tretinoin] results in decreased expression of NANOG protein (PMID 30093655)
- [Tretinoin co-treated with Tamoxifen] results in decreased expression of NANS protein (PMID 17098229)
- Dactinomycin inhibits the reaction [Tretinoin results in increased expression of NAV2 mRNA] (PMID 16688769)
- nickel chloride promotes the reaction [Tretinoin results in increased expression of NCAM1 mRNA] (PMID 25614230)
- nickel chloride promotes the reaction [Tretinoin results in increased expression of NCAM1 protein] (PMID 25614230)
- 2-(2-amino-3-methoxyphenyl)-4H-1-benzopyran-4-one inhibits the reaction [Arsenic Trioxide promotes the reaction [Tretinoin results in increased expression of NCF1 protein]] (PMID 20615082)
- Arsenic Trioxide promotes the reaction [Tretinoin results in increased expression of NCF1 protein] (PMID 20615082)
- [Arsenic Trioxide co-treated with Tretinoin] results in increased expression of NCF1C mRNA (PMID 38179723)
- [Tretinoin co-treated with Arsenic Trioxide] results in increased expression of NCL mRNA (PMID 15894607)
- Tretinoin promotes the reaction [RARA protein binds to NCOA1 protein] (PMID 15578590)
- Tretinoin promotes the reaction [RARA protein binds to NCOA2 protein] (PMID 15578590)
- benzyloxycarbonylleucyl-leucyl-leucine aldehyde inhibits the reaction [Tretinoin results in increased degradation of NCOA3 protein] (PMID 16456540)
- [RARA protein binds to RXRA protein] promotes the reaction [Tretinoin results in increased degradation of NCOA3 protein] (PMID 16456540)
- Tretinoin promotes the reaction [NCOA3 protein binds to RARA protein] (PMID 16456540)
- Tretinoin promotes the reaction [RARA protein binds to NCOA3 protein] (PMID 15578590)
- [sodium arsenite co-treated with Tretinoin] results in decreased expression of NCOA7 protein (PMID 39571964)
- [Tretinoin co-treated with Okadaic Acid] results in decreased activity of NCOR1 protein (PMID 17312396)
- [Arsenic Trioxide co-treated with Tretinoin] results in decreased expression of NDRG1 mRNA (PMID 21575456)
- [Arsenic Trioxide co-treated with Tretinoin] results in decreased expression of NDRG1 protein (PMID 21575456)
- [Tretinoin co-treated with Arsenic Trioxide] results in increased expression of NDRG1 mRNA (PMID 15894607)
- [sodium arsenite co-treated with Tretinoin] results in decreased expression of NDUFA10 protein (PMID 39571964)
- [sodium arsenite co-treated with Tretinoin] results in increased expression of NDUFA8 protein (PMID 39571964)
- Dactinomycin inhibits the reaction [Tretinoin results in increased expression of NEDD9 mRNA] (PMID 16688769)
- anatoxin a promotes the reaction [Tretinoin results in decreased expression of NES mRNA] (PMID 38070836)
